EC 6.2.1.14: 6-carboxyhexanoate--CoA ligase

Other names: 6-carboxyhexanoyl-CoA synthetase; Pimeloyl-CoA synthetase
Class: Ligases (EC 6.-.-.-) > Forming carbon-sulfur bonds (EC 6.2.-.-) > Acid--thiol ligases (EC 6.2.1.-)
Reaction catalysed:
- heptanedioate + ATP + CoA = 6-carboxyhexanoyl-CoA + AMP + diphosphate
Rhea reactions: heptanedioate + ATP + CoA = 6-carboxyhexanoyl-CoA + AMP + diphosphate (RHEA:14781)
Cofactors recorded on its proteins: Mg(2+) (53), pyridoxal 5'-phosphate (3)
Pathways recorded on its proteins:
- Metabolic intermediate metabolism; pimeloyl-CoA biosynthesis; pimeloyl-CoA from pimelate (52)
- Cofactor biosynthesis; biotin biosynthesis (3)
- Antibiotic biosynthesis; cephalosporin C biosynthesis (1)

Swiss-Prot proteins (53 in 53 organisms):
- Alkalihalophilus pseudofirmus (strain ATCC BAA-2126 / JCM 17055 / OF4) (Bacillus pseudofirmus): bioW (D3G0V0)
- Aquifex aeolicus (strain VF5): bioW (O67575)
- Bacillus amyloliquefaciens (Bacillus velezensis): bioW (Q70JY7)
- Bacillus amyloliquefaciens (strain ATCC 23350 / DSM 7 / BCRC 11601 / CCUG 28519 / NBRC 15535 / NRRL B-14393 / F): bioW (E1UV19)
- Bacillus atrophaeus (strain 1942): bioW (E3E2E2)
- Bacillus licheniformis (strain ATCC 14580 / DSM 13 / JCM 2505 / CCUG 7422 / NBRC 12200 / NCIMB 9375 / NCTC 10341 / NRRL NRS-1264 / Gibson 46): bioW (Q65ML3)
- Bacillus spizizenii (strain ATCC 23059 / NRRL B-14472 / W23) (Bacillus subtilis subsp. spizizenii): bioW (E0TXE1)
- Bacillus subtilis (strain 168): bioW (P53559)
- Bacillus subtilis (strain BSn5): bioW (E8VHU4)
- Bacillus velezensis (strain DSM 23117 / BGSC 10A6 / LMG 26770 / FZB42) (Bacillus amyloliquefaciens subsp. plantarum): bioW (A7Z5B6)
- Corynebacterium diphtheriae (strain ATCC 700971 / NCTC 13129 / Biotype gravis): bioW (Q6NGW9)
- Corynebacterium kroppenstedtii (strain DSM 44385 / JCM 11950 / CIP 105744 / CCUG 35717): bioWF (C4LK80)
- Corynebacterium pseudotuberculosis (strain FRC41): bioW (D8KN09)
- Cutibacterium acnes (strain DSM 16379 / KPA171202) (Propionibacterium acnes): PPA1866 (Q6A6M4)
- Cutibacterium acnes (strain SK137) (Propionibacterium acnes): HMPREF0675_4919 (D4H9Y2)
- Desulfovibrio desulfuricans (strain ATCC 27774 / DSM 6949 / MB): bioW (B8J3V1)
- Fibrobacter succinogenes (strain ATCC 19169 / S85): bioW (C9RPK4)
- Hydrogenobacter thermophilus (strain DSM 6534 / IAM 12695 / TK-6): bioW (D3DK66)
- Lysinibacillus sphaericus (Bacillus sphaericus): bioW (P22822)
- Methanobrevibacter ruminantium (strain ATCC 35063 / DSM 1093 / JCM 13430 / OCM 146 / M1) (Methanobacterium ruminantium): bioW (D3E0R7)
- Methanocaldococcus infernus (strain DSM 11812 / JCM 15783 / ME): bioW (D5VQA3)
- Methanocaldococcus jannaschii (strain ATCC 43067 / DSM 2661 / JAL-1 / JCM 10045 / NBRC 100440) (Methanococcus jannaschii): bioW (Q58693)
- Methanocaldococcus sp. (strain FS406-22): bioW (D3S7P2)
- Methanocaldococcus vulcanius (strain ATCC 700851 / DSM 12094 / M7) (Methanococcus vulcanius): bioW (C9REY1)
- Methanococcus aeolicus (strain ATCC BAA-1280 / DSM 17508 / OCM 812 / Nankai-3): bioW (A6UWX4)
- Methanococcus maripaludis (strain C5 / ATCC BAA-1333): bioW (A4FVV0)
- Methanococcus maripaludis (strain C6 / ATCC BAA-1332): bioW (A9A986)
- Methanococcus maripaludis (strain C7 / ATCC BAA-1331): bioW (A6VHG3)
- Methanococcus maripaludis (strain DSM 14266 / JCM 13030 / NBRC 101832 / S2 / LL): bioW (Q6LWX9)
- Methanococcus vannielii (strain ATCC 35089 / DSM 1224 / JCM 13029 / OCM 148 / SB): bioW (A6UQM0)
- Penicillium rubens (strain ATCC 28089 / DSM 1075 / NRRL 1951 / Wisconsin 54-1255) (Penicillium chrysogenum): aclA (B6HQT0)
- Persephonella marina (strain DSM 14350 / EX-H1): bioW (C0QSH0)
- Staphylococcus aureus (strain COL): bioW (Q5HDD1)
- Staphylococcus aureus (strain JH1): bioW (A6U4F3)
- Staphylococcus aureus (strain JH9): bioW (A5IVK3)
- Staphylococcus aureus (strain MRSA252): bioW (Q6GE10)
- Staphylococcus aureus (strain MSSA476): bioW (Q6G6P8)
- Staphylococcus aureus (strain MW2): bioW (Q8NV07)
- Staphylococcus aureus (strain Mu3 / ATCC 700698): bioW (A7X666)
- Staphylococcus aureus (strain Mu50 / ATCC 700699): bioW (P67549)
- Staphylococcus aureus (strain N315): bioW (P67550)
- Staphylococcus aureus (strain NCTC 8325 / PS 47): bioW (Q2FVJ9)
- Staphylococcus aureus (strain Newman): bioW (A6QJR2)
- Staphylococcus aureus (strain USA300): bioW (Q2FE74)
- Staphylococcus aureus (strain bovine RF122 / ET3-1): bioW (Q2YVY8)
- Staphylococcus epidermidis (strain ATCC 12228 / FDA PCI 1200): bioW (Q8CTZ3)
- Staphylococcus epidermidis (strain ATCC 35984 / DSM 28319 / BCRC 17069 / CCUG 31568 / BM 3577 / RP62A): bioW (Q5HKF3)
- Sulfurihydrogenibium azorense (strain DSM 15241 / OCM 825 / Az-Fu1): bioW (C1DW75)
- Sulfurihydrogenibium sp. (strain YO3AOP1): bioW (B2V6W9)
- Syntrophotalea carbinolica (strain DSM 2380 / NBRC 103641 / GraBd1) (Pelobacter carbinolicus): bioW (Q3A3Z7)
- Thermocrinis albus (strain DSM 14484 / JCM 11386 / HI 11/12): bioW (D3SN37)
- Thermodesulfovibrio yellowstonii (strain ATCC 51303 / DSM 11347 / YP87): bioW (B5YK86)
- Veillonella parvula (strain ATCC 10790 / DSM 2008 / CCUG 5123 / JCM 12972 / NCTC 11810 / Te3) (Veillonella alcalescens): bioW (D1BMT0)
